Immunosuppressive metabolites in tumoral immune evasion: redundancies, clinical efforts, and pathways forward
Immunosuppressive metabolites in tumoral immune evasion: redundancies, clinical efforts, and pathways forward. Maria Rain Jennings, et al. J Immunother Cancer. 2021;9(10):e003013. PMC8527165, F3

Interactions within and between the immunosuppressive metabolite networks. The adenosine (ADO), kynurenine, (PGE2), (nor)epinephrine (NOR), and other immune checkpoint pathways interact and stimulate each other and may employ feedforward signaling/synthesis regimes. (1) Blockade of PD-1 or CTLA-4 appears to induce (IDO1) expression. (2) A2BAR signaling induces (IDO1) expression. (3, 4) CD39 and CD73 can promote synthesis of (PGE2), and A2AAR or A2BAR signaling can induce expression of COX-2. (5) β-AR signaling upregulates (IDO1) expression. (6, 7) β2-AR signaling has been linked to the upregulation of COX-2 and cPGES. (8, 9, 10) cPGES is a modulator of (AhR) activity, and COX-2 can influence expression of (TDO2) and (IDO1). (11, 12) (AhR) signaling can increase PD-1 expression and correlates with reduced efficacy of an αCTLA-4 antibody. (13) (AhR) signaling can promote expression of (CD39.) (14) (AhR) signaling can promote expression of COX-2. (15) EP2/4 signaling can increase PD-1 expression. (16) (PGE2) can induce expression of CD73.) (17, 18) β-adrenergic signaling correlates with diminished therapeutic efficacy of αPD-1 antibodies, and decreases the therapeutic efficacy of a 4-1BB blockade. (19, 20) (CD73) expression correlates with diminished therapeutic efficacy of αPD-1 antibodies and of an αCTLA-4 antibody. (21) CD38 is associated with tumorous resistance to anti-PD-1/PD-L1 antibody therapy. (22, 23) A2A/BAR signaling drives (CD73) expression, and A2AAR signaling increases (CD39) expression. (24) PGE2-EP2/4 signaling can upregulate COX-2 expression. (25) (AhR) signaling drives upregulation of (IDO1) expression. In total, direct links between each pathway have been described with the exception of a relationship between ADO and NOR. Colors denoting ADO, kynurenine, (PGE2), and NOR pathways follow (). For brevity, the distinct cell types in which these interactions were described are not included. Curved lines between pathways indicate an interpathway interaction whereas curved semicircles indicate intrapathway regulation. AXAR, adenosine receptor; AhR, aryl hydrocarbon receptor; β-AR, β-adrenergic receptor; CD, cluster of differentiation; COX, cyclooxygenase; cPGES, cytosolic prostaglandin E synthase; CTLA, cytotoxic T-lymphocyte-associated protein; EPI, epinephrine; PGE receptorIDO, indoleamine 2,3-dioxygenase; PD, programmed cell death receptor; TDO, tryptophan 2,3-dioxygenase.

Possible Homo sapiens genes, matched automatically to the figure's text: CD38, AR, AHR
